GERANYLGERANYLDIPHOSPHATE_BIOSYNTHESIS
Arabidopsis thaliana, PlantGSEA

geranylgeranyldiphosphate biosynthesis

Collection: other

Genes (14):
AT3G14530, AT3G32040, GGPS2, AT3G20160, ERA1, GGPS6, AT2G18620, SPS1, SPS2, AT3G29430, GGPS4, GGPS1, GGPS3, FTA
